Enzyme: plk
Organism: Giardia intestinalis
Source: iPTMnet
Note: the organism is that of the substrates

Substrates (phosphorylation sites) (1):
- GL50803_00104150 (Kinase, PLK): T179 (UniProt); T183 (UniProt); PMID 33789729
